Organism: Mus musculus
Source: CORUM
Cell line: NIH 3T3 cells
Purification: coimmunoprecipitation
Reference: PMID 25557784

Subunits (2):
- Dcdc2a (doublecortin domain containing 2a): Doublecortin domain-containing protein 2
- Dvl1 (dishevelled segment polarity protein 1): Segment polarity protein dishevelled homolog DVL-1

Complex: Dcdc2-Dvl1 complex
Functions: Wnt signaling pathway
